A compound

## Properties
  Formula: C19H22N2
  Exact mass: 278.1783
  Mol weight: 278.39

## Classification
  Narcotics and psychotropics in Japan [br08308.html] > Narcotics by Control Act Article 2 Table 1 (76 substances)

This compound is 4-Dimethylamino-2,2-diphenylvaleronitrile.
KEGG compound C22686
Also called: 4-Cyano-2-dimethylamino-4,4-diphenylbutane; Methadone intermediate

## Cross-references
  CAS: 125-79-1
  PubChem: 497620041
